Organism: Homo sapiens
Source: UniProt family, family

Members (5):
ACY1, CNDP1, CNDP2, PM20D1, PM20D2

Category: Peptidase M20A